Organism: Drosophila melanogaster

Receptors in cell-cell communication lists:
arr: listed by FlyPhoneDB, FlyPhoneDB2; WNT signaling pathway; high rank; annotation
fz (Frizzled): listed by FlyPhoneDB, FlyPhoneDB2; WNT signaling pathway; high rank; annotation
fz2 (Frizzled-2): listed by FlyPhoneDB, FlyPhoneDB2; WNT signaling pathway; high rank; annotation
fz3 (Frizzled-3): listed by FlyPhoneDB, FlyPhoneDB2; WNT signaling pathway; high rank; annotation
fz4 (Frizzled-4): listed by FlyPhoneDB, FlyPhoneDB2; WNT signaling pathway; high rank; annotation

Ligand: Wnt10